Complex: Class C VPS complex (hVPS11, hVPS18, rVPS33a )
Organism: Mammalia
Source: CORUM 5.0

Subunits:
VPS11
VPS18
Vps33a